Text mining of the figure suggests these Homo sapiens genes: AR, CYP3A4, CYP1A2, CYP2C9, STAT3

Caption: Testosterone circulates in the blood and is bound to albumin, whereas free testosterone is introduced into prostate cells and is subsequently converted to DHT by 5-alpha-reductase. Binding of DHT to the AR induces dissociation from HSPs and receptor phosphorylation. The AR dimerizes and can bind to androgen-response elements in the promoter regions of target genes, leading to growth, survival and production of PSA. Enzalutamide, formerly called MDV3100, exerts its mechanism of action during several steps in the AR signaling pathway including inhibition of AR binding to androgens, inhibition of nuclear translocation of AR, inhibition of AR association to DNA, and AR amplification. As some of those aberrations may occur late in the disease, it is unknown at this point if enzalutamide will have a role upfront in the management of prostate cancer. Abbreviations: AR, androgen receptor; DHT, dihydrotestosterone; GTA, general transcription activation; HSP, heat-shock protein; SHBG, sex-hormone-binding globulin; AKT, akt serine/threonine kinase; DHEA, dihydroepiandrosterone; ERK, extracellular signal-regulated kinase; P, phosphorylated residues; PI3K, phosphoinositide 3-kinase; PTEN, phoshatase and tensin homolog.
Paper: Androgen receptors beyond prostate cancer: an old marker as a new target. Javier Munoz, et al. Oncotarget. 2015 Jan;6(2):592-603. PMC4359241, F2
Pathway figure: Androgen receptors beyond prostate cancer: an old marker as a new target
